Candidate Homo sapiens genes, from OCR of the figure and alias matching: ID2, CLOCK, PER1
Candidate Mus musculus genes, from OCR of the figure and alias matching: Id2, Clock, Per1

Caption: (A) Id2−/− mice, under conditions of 12:12 LD or a short-day photoperiod exhibit a delayed phase angle of entrainment (Ψ) relative to wild-type (WT) mice. Long bright-light exposure during the delay portion of the phase-response curve (PRC) (parametric entrainment) or a short duration/dim light (nonparametric entrainment) produces a larger phase delay of the clock (Δϕ) and faster entrainment. These properties of the clock cannot be explained by standard models of parametric and nonparametric entrainment, tested in various ways. The timing of the LD cycles is indicated by the white/black bars. The delay portion of the PRC is highlighted in gray to signify the phase of the cycle with a change in photic response. (B). The SCN is the likely locus of the Id2−/− photic responsiveness phenotype. The retina and retinal hypothalamic tract (RHT) structure/function are normal in Id2−/− mice, as is the phase, period length, and amplitude of SCN clock gene expression. The tick mark signifies a “normal” anatomy or function in the photoentrainment–circadian clock pathway, although a retinal contribution to the phenotype cannot be entirely excluded. In the Id2−/− mouse, short duration/dim light activates the SCN cells and increases activity of the period 1 clock gene promoter, as demonstrated by the elevation of light-induced per1 expression compared with WT mice. Likely targets for ID2 modulation of photoentrainment are CLOCK and BMAL1 via direct protein interaction with and inhibition by ID2 () and/or altered intracellular signaling that culminates in E-box and/or Ca2+/cAMP response element (CRE) activation at the per1 gene promoter. As per1 is a light-inducible state variable of the clock, a change in per1 expression produces a phase shift of the clock (; ). Thus, an enhanced responsiveness of this input pathway in Id2−/− mice results in increased photic-induced phase changes of the circadian pacemaker. CLOCK:BMAL1, heterodimer of bHLH-PAS transcription factors; pCREB, phosphorylated Ca2+/cAMP response element-binding protein. Color version of the figure is available online.
Paper: Inhibitor of DNA binding 2 (Id2) Regulates Photic Entrainment Responses in Mice: Differential Responses of the Id2−/− Mouse Circadian System Are Dependent on Circadian Phase and on Duration and Intensity of Light. Giles E. Duffield, et al. J Biol Rhythms. ;35(6):555-575. PMC9536081, F6
Pathway figure: Absence of ID2 results in an altered photic responsiveness of the circadian system
